YDR098C-B (SGD:S000007391)
Organism: Saccharomyces cerevisiae S288C
Type: Gene Ontology causal activity model

Annotated activities:
- YDR098C-B has DNA-directed DNA polymerase activity [PMID 9582191]
- YDR098C-B has RNA binding [PMID 9582191]
- YDR098C-B has RNA nuclease activity [PMID 9582191]
- YDR098C-B has RNA-directed DNA polymerase activity [PMID 9582191]
- YDR098C-B acts in retrotransposition [PMID 9582191]
- YDR098C-B has peptidase activity [PMID 9582191]
- YDR098C-B has zinc ion binding [PMID 30358795]
Other statements:
- YDR098C-B (located in nucleus) [PMID 9448009]
- YDR098C-B (located in retrotransposon nucleocapsid) [PMID 9582191]